1-octadecanoyl-2-hexadecanoyl-sn-glycero-3-phosphocholine + H2O = 2-hexadecanoyl-sn-glycero-3-phosphocholine + octadecanoate + H(+)
Rhea reaction RHEA:56444

Left side:
- 1-octadecanoyl-2-hexadecanoyl-sn-glycero-3-phosphocholine [1-stearoyl-2-palmitoyl-sn-glycero-3-phosphocholine]: CHEBI:75026; formula C42H84NO8P, charge 0; SMILES CCCCCCCCCCCCCCCCCC(=O)OC[C@H](COP(=O)([O-])OCC[N+](C)(C)C)OC(=O)CCCCCCCCCCCCCCC
- H2O [water]: CHEBI:15377; formula H2O, charge 0; SMILES O
Right side:
- 2-hexadecanoyl-sn-glycero-3-phosphocholine [2-palmitoyl-sn-glycero-3-phosphocholine]: CHEBI:76078; formula C24H50NO7P, charge 0; SMILES CCCCCCCCCCCCCCCC(=O)O[C@H](CO)COP(=O)([O-])OCC[N+](C)(C)C
- octadecanoate: CHEBI:25629; formula C18H35O2, charge -1; SMILES CCCCCCCCCCCCCCCCCC(=O)[O-]
- H(+) [hydron]: CHEBI:15378; formula H, charge 1; SMILES [H+]
Reaction SMILES (left to right): CCCCCCCCCCCCCCCCCC(=O)OC[C@H](COP(=O)([O-])OCC[N+](C)(C)C)OC(=O)CCCCCCCCCCCCCCC.[H]O[H]>>CCCCCCCCCCCCCCCC(=O)O[C@H](CO)COP(=O)([O-])OCC[N+](C)(C)C.CCCCCCCCCCCCCCCCCC(=O)[O-].[H+]
Status: approved, chemically balanced.

Enzymes curated in Swiss-Prot (4 proteins, 4 organisms):
- Homo sapiens (Human): PLAAT3, Phospholipase A and acyltransferase 3 (P53816; physiological direction left-to-right; experimental; PMID:22923616)
- Mus musculus (Mouse): Plaat3, Phospholipase A and acyltransferase 3 (Q8R3U1; physiological direction left-to-right; by similarity)
- Pongo abelii (Sumatran orangutan) (Pongo pygmaeus abelii): PLAAT3, Phospholipase A and acyltransferase 3 (Q5R611; physiological direction left-to-right; by similarity)
- Rattus norvegicus (Rat): Plaat3, Phospholipase A and acyltransferase 3 (P53817; physiological direction left-to-right; by similarity)

Literature: PMID:22923616
